Automatic matches of the figure's words to Homo sapiens gene names (unchecked): SEMA4A, NRP1, PTEN
Automatic matches of the figure's words to Mus musculus gene names (unchecked): Sema4a, Nrp1, Pten

Caption: During initial TCR-mediated activation of resting Tregs, signals via the Akt and mTOR pathways can potentially destabilize the Tregs and cause reprogramming into a pro-inflammatory helper-like phenotype (“ex-Tregs”). To prevent this, some signal must inhibit the mTOR/Akt axis during activation. If the antigen-presenting cell expresses IDO (e.g., due to up-regulation by apoptotic cells or other inflammatory signals) then this can inhibit mTORC2 signaling via a process mediated by low tryptophan and GCN2 kinase. In principle, depletion of other amino acids such as arginine (by local Arginase I) could create a similar GCN2-mediated inhibition of mTORC2. Potentially, other metabolic stresses in the tumor microenvironment might likewise affect mTORC1 and the feedback loop to mTORC2 and Akt. By whatever pathway, if Akt phosphorylation on the activating Ser473 residue is blocked, then the Treg is able to maintain expression of FoxO3a and acquire a highly suppressive phenotype that includes up-regulation of cell-surface PD-1 and the lipid phosphatase PTEN. PD-1 can signal via PTEN to inhibit PI3K activity, and thus block phosphorylation of the activating Thr308 residue on Akt. This self-sustaining feedback loop acts to stably maintain the inhibition of Akt long-term, even if the original IDO or other metabolic stress is removed. Neuropilin-1 (Nrp-1) can also activate PTEN, and thus may be able to establish a similar stable activation state in the Treg.
Paper: IDO in the Tumor Microenvironment: Inflammation, Counter-regulation and Tolerance. David H. Munn, et al. Trends Immunol. ;37(3):193-207. PMC4916957, F2
Pathway figure: IDO in the Tumor Microenvironment: Inflammation, Counter-regulation and Tolerance
